PFKFB4 (6-phosphofructo-2-kinase/fructose-2,6-biphosphatase 4)
Signalling relations curated in SPIKE. Organism: Homo sapiens.

Member of: PFKFB* (family)